MNXR118130: beta-amyrin 28-monooxygenase

Reaction: lupeol (MNXM4039) + 3 a reduced flavin (MNXM728238) + 3 O2 (MNXM735438) = 3 an oxidized flavin (MNXM729100) + betulinic acid (MNXM94519) + 4 H2O (WATER)
Not balanced or not checked.
EC numbers: 1.14.14.126 (beta-amyrin 28-monooxygenase)

The same reaction in each source database:
- MetaCyc RXN-13507: lupeol + 3 a reduced [NADPH-hemoprotein reductase] + 3 dioxygen => betulinate + 3 an oxidized [NADPH-hemoprotein reductase] + 4 H2O + H+
